TWEAK Signaling Pathway Blockade Slows Cyst Growth and Disease Progression in Autosomal Dominant Polycystic Kidney Disease
PMC8455272
